Graphic representation of apoptosis and viral replication
Apoptosis, autophagy and unfolded protein response pathways in Arbovirus replication and pathogenesis. Mahmoud Iranpour, et al. Expert Rev Mol Med. 2016;18:e1. PMC4836210, F7

Graphic representation of apoptosis and viral replication. Viral infection, in general, can induce both intrinsic and extrinsic apoptotic pathways. Viruses like CHIKV, CCHFV and RVFV initiate extrinsic signals through cell death ligands (e.g. FasL, APO-2L, TRAIL, TNF), causing caspases-8 activation which then triggers caspases-3, -6 and -7). AHSV and WNV directly trigger caspase 3; however, CHIKV targets caspase 9. DENV and WNV affect the intrinsic pathway of apoptosis through stimulation of P53. Once P53 is activated, mitochondria-dependent apoptosis can be activated. Viral infection can also induce PKR and this kinase can affect eIF2a, resulting in activation of effector caspases and initiation of apoptosis. Viruses can also have anti-apoptotic activity. DENV, WNV and JEV trigger survival signalling through PI3K-AKT signalling pathway. PKR can be initiated by Sindbis virus which leads to inhibition of cellular translation through eIF2a phosphorylation, suppressing Mcl-1 biosynthesis. Sindbis virus can regulate 14-3-3 through activation of JNK followed by induction of PKR (for other details see text). AHSV, African horse sickness virus; CHIKV, Chikungunya virus; CCHF, Crimean–Congo haemorrhagic fever virus; DENV, Dengue virus; FasL, Fas (Apo-1/CD95) ligand; JEV, Japanese encephalitis virus; JNK, c-Jun N-terminal kinases; TNF, tumour necrosis factor receptor; TRAIL, TNF-related apoptosis-inducing ligand; PKR, (dsRNA)-activated protein kinase; RVFV, Rift valley fever virus; WNV, West Nile virus.

Candidate Homo sapiens genes, from OCR of the figure and alias matching: FADD, TRADD, EIF2A, HRK, BAD
